Pathway figure: A Synopsis of Factors Regulating Beta Cell Development and Beta Cell Mass.
Paper: A Synopsis of Factors Regulating Beta Cell Development and Beta Cell Mass. Krishna Prasadan, et al. Cell Mol Life Sci. ;73(19):3623-3637. PMC5002366, F3
Possible Mus musculus genes, matched automatically to the figure's text: Smad2, Smad4, Smad7, Egfr

Caption: TGFβ receptor signaling is initiated by the binding of TGFβ ligands to the TGFβ type II receptor (TGFbRII) to recruit and catalyze phosphorylation of the TGFβ type I receptor (TGFbRI), which subsequently phosphorylates the transcription factors SMAD2 and/or SMAD3. Phosphorylated SMAD2 and/or SMAD3 generate a complex with the Common (CO-) smad, SMAD4, and then the SMAD-CO-SMAD4 complex translocates to the nucleus and modulates gene expression to regulate cellular functions, e.g. cell cycle control. SMAD7 is a potent inhibitor of TGFβ receptor signaling. SMAD7 can block R-SMAD phosphorylation, degrade type I receptors, and even exert an inhibitory effect on the nucleus. SMAD2/3 nuclear translocation can similarly be affected by other non-superfamily pathways, e.g. activation of epidermal growth factor receptor (EGFR) signaling pathway by M2 macrophages in inflammation following an injury. Macrophages can directly boost smad7 expression which, in turn, can inhibit SMAD2/3 translocation and induce beta cell proliferation.
